Complex: 6-phosphofructokinase, M3L heterotetramer
Organism: Homo sapiens
Complex Portal accession: CPX-2002
Also called: Pfk-1; PFK-M3L; 6-phosphofructokinase; phosphofructokinase; phosphohexokinase; 6PF-1-K; PFK
Assembly: Heterotetramer

Catalyzes the phosphorylation of fructose 6-phosphate to fructose 1,6-bisphosphate in the presence of MgATP, the first irreversible step for glycolysis. Present in the erythrocyte.

Gene Ontology: 6-phosphofructokinase complex (GO:0005945); 6-phosphofructokinase activity (GO:0003872); glycolytic process (GO:0006096)

Components:
- PFKM (ATP-dependent 6-phosphofructokinase, muscle type, UniProt P08237), 3 copies
- PFKL (ATP-dependent 6-phosphofructokinase, liver type, UniProt P17858), 1 copy

EC: 2.7.1.11
Reactome: R-HSA-71475
Evidence: physical interaction evidence used in manual assertion (ECO:0000353); intact:EBI-514817
References: PMID 11949936